YNCG0030C (SGD:S000006527)
Organism: Saccharomyces cerevisiae S288C
Type: Gene Ontology causal activity model

Annotated activities:
- YNCG0030C acts in translational elongation [curator inference: PMID 9023104]
- YNCG0030C has triplet codon-amino acid adaptor activity [match to sequence model: PMID 9023104]
Other statements:
- YNCG0030C (located in cytosol) [curator inference: PMID 9023104]